Equation: L-arginine + pyruvate = 5-guanidino-2-oxopentanoate + L-alanine
Participants:
- L-arginine [L-argininium(1+)]: CHEBI:32682; formula C6H15N4O2, charge 1; SMILES NC(=[NH2+])NCCC[C@H]([NH3+])C(=O)[O-]
- pyruvate: CHEBI:15361; formula C3H3O3, charge -1; SMILES CC(=O)C(=O)[O-]
- 5-guanidino-2-oxopentanoate [5-guanidino-2-oxopentanoic acid zwitterion]: CHEBI:58489; formula C6H11N3O3, charge 0; SMILES NC(=[NH2+])NCCCC(=O)C(=O)[O-]
- L-alanine [L-alanine zwitterion]: CHEBI:57972; formula C3H7NO2, charge 0; SMILES C[C@H]([NH3+])C(=O)[O-]
Reaction SMILES (left to right): NC(=[NH2+])NCCC[C@H]([NH3+])C(=O)[O-].CC(=O)C(=O)[O-]>>NC(=[NH2+])NCCCC(=O)C(=O)[O-].C[C@H]([NH3+])C(=O)[O-]
Status: approved, chemically balanced.
Specific form of: a 2-oxocarboxylate + L-alanine = an L-alpha-amino acid + pyruvate (RHEA:19953)

Enzymes curated in Swiss-Prot (1 proteins, 1 organisms):
- Pseudomonas aeruginosa (strain ATCC 15692 / DSM 22644 / CIP 104116 / JCM 14847 / LMG 12228 / 1C / PRS 101 / PAO1): aruH (Q9HUI9; experimental; PMID:17416668)

Literature: PMID:17416670, PMID:17416668

Enzyme classification: EC 2.6.1.84, arginine--pyruvate transaminase
Gene Ontology function: GO:0047635 L-alanine:oxo-acid transaminase activity
Cross-references: KEGG R08197; MetaCyc RXN-8956
Rhea entry RHEA:13833.
